Organism: Deinococcus geothermalis (strain DSM 11300 / CIP 105573 / AG-3a)

Sub-pathway: pyridoxal 5'-phosphate from pyridoxal
Step 1 of 1: Pyridoxal kinase PdxY, gene pdxY (Dgeo_0144), UniProt Q1J237, EC 2.7.1.35
  pyridoxal + ATP = pyridoxal 5'-phosphate + ADP + H(+) [RHEA:10224]
  Cofactors: Mg(2+)
  Evidence for the pathway: by sequence model

Sub-pathway: pyridoxal 5'-phosphate from pyridoxamine 5'-phosphate
Step 1 of 1: Pyridoxine/pyridoxamine 5'-phosphate oxidase, gene pdxH (Dgeo_0443), UniProt Q1J188, EC 1.4.3.5
  pyridoxamine 5'-phosphate + O2 + H2O = pyridoxal 5'-phosphate + H2O2 + NH4(+) [RHEA:15817]
  pyridoxine 5'-phosphate + O2 = pyridoxal 5'-phosphate + H2O2 [RHEA:15149]
  Cofactors: FMN
  Function: Catalyzes the oxidation of either pyridoxine 5'-phosphate (PNP) or pyridoxamine 5'-phosphate (PMP) into pyridoxal 5'-phosphate (PLP).
  Evidence for the pathway: by sequence model

Sub-pathway: pyridoxal 5'-phosphate from pyridoxine 5'-phosphate
Step 1 of 1: Pyridoxine/pyridoxamine 5'-phosphate oxidase, gene pdxH (Dgeo_0443), UniProt Q1J188, EC 1.4.3.5
  pyridoxamine 5'-phosphate + O2 + H2O = pyridoxal 5'-phosphate + H2O2 + NH4(+) [RHEA:15817]
  pyridoxine 5'-phosphate + O2 = pyridoxal 5'-phosphate + H2O2 [RHEA:15149]
  Cofactors: FMN
  Function: Catalyzes the oxidation of either pyridoxine 5'-phosphate (PNP) or pyridoxamine 5'-phosphate (PMP) into pyridoxal 5'-phosphate (PLP).
  Evidence for the pathway: by sequence model

Pathway: pyridoxal 5'-phosphate salvage (cofactor metabolism) in Deinococcus geothermalis (strain DSM 11300 / CIP 105573 / AG-3a).
